Distinct pattern of one-carbon metabolism, a nutrient-sensitive pathway, in invasive breast cancer: A metabolomic study
Distinct pattern of one-carbon metabolism, a nutrient-sensitive pathway, in invasive breast cancer: A metabolomic study. Jéssica Reis Santos, et al. Oncotarget. 2020 May 5;11(18):1637-1652. PMC7210010, F5

BC-T: IDC; BC-S: non-tumor adjacent breast tissue. Box plots: red, normalized concentration of the metabolite in BC-T. Box plots: green, normalized concentration of the metabolite in BC-S. In one-carbon metabolism, carbon unit generation into different cellular outputs involves a complex containing three pathways: the folate cycle, the methionine cycle, and the transsulfuration pathway. Compared with non-tumor breast adjacent tissue, metabolites that fuel one-carbon metabolism (serine, glycine, threonine, and methionine), in addition to classical pathways previously described in cancer (i. e., glycolysis, glutaminolysis, fatty acid metabolism), were all increased in IDC. These metabolites seem to work together to meet most requirements of metabolic pathways involved in cell proliferation, including cellular biosynthesis (nucleotide and amino acid synthesis, and membrane formation), maintenance of the genome (through the nucleotide pool), epigenetic regulation (methylation), and regulation of the redox state. GCKR: sum of hexoses; G6P: glucose 6-phosphate; F6P: fructose 6-phosphate; F-1,6BP: fructose 1,6-bisphosphate; G3P: glyceraldehyde 3-phosphate; 3-PG: 3-phosphoglycerate; 1-3 BG: 1,3-bisphosphoglycerate; 2-PG: 2-phosphoglycerate; PEP: phosphoenolpyruvic acid; ADMA: asymmetric dimethylarginine; NO: nitric oxide; ROS: reactive oxygen species; BCAA: branched-chain amino acid.

Candidate Mus musculus genes, from OCR of the figure and alias matching: Gckr, fa, Fas
